Summary of the effects of Foxc2 on proliferation and apoptosis of adipocytes
Foxc2 enhances proliferation and inhibits apoptosis through activating Akt/mTORC1 signaling pathway in mouse preadipocytes. Lu Gan, et al. J Lipid Res. 2015 Aug;56(8):1471-1480. PMC4513988, Fig. 6

Summary of the effects of Foxc2 on proliferation and apoptosis of adipocytes. Forced expression of Foxc2 promoted preadipocyte proliferation and inhibited preadipocyte apoptosis via the activation of the Akt/mTORC1 and ERK/mTORC1 signaling pathways.

Automatic matches of the figure's words to Homo sapiens gene names (unchecked): AKT1, MAPK3, AKT3, MTOR, FOXC2, AKT2, MAPK1
